MNXR131695: exo-alpha-sialidase

Reaction: N-acetyl-alpha-neuraminosyl-(2->3)-beta-D-galactosyl-(1->4)-D-glucose (MNXM1135181) + lactobionate (MNXM127200) = Sialyllactobionic acid (MNXM169111) + beta-lactose (MNXM734837)
Not balanced or not checked.
Compounds:
- N-acetyl-alpha-neuraminosyl-(2->3)-beta-D-galactosyl-(1->4)-D-glucose (MNXM1135181; chebi:156068), C23H38NO19, charge -1, SMILES CC(=O)N[C@H]1[C@H]([C@H](O)[C@H](O)CO)O[C@@](O[C@H]2[C@@H](O)[C@@H](CO)O[C@@H](O[C@H]3[C@H](O)[C@@H](O)C(O)O[C@@H]3CO)[C@@H]2O)(C(=O)[O-])C[C@@H]1O
- lactobionate (MNXM127200; chebi:143069), C12H21O12, charge -1, SMILES O=C([O-])[C@H](O)[C@@H](O)[C@H](O[C@@H]1O[C@H](CO)[C@H](O)[C@H](O)[C@H]1O)[C@H](O)CO
- Sialyllactobionic acid (MNXM169111; sabiorkM:28298)
- beta-lactose (MNXM734837; chebi:36218), C12H22O11, charge 0, SMILES OC[C@H]1O[C@@H](O[C@H]2[C@H](O)[C@@H](O)[C@H](O)O[C@@H]2CO)[C@H](O)[C@@H](O)[C@H]1O
EC numbers: 3.2.1.18 (exo-alpha-sialidase)

The same reaction in each source database:
- SABIO-RK 13031: 3'-Sialyllactose + Lactobionic acid = Lactose + Sialyllactobionic acid
